ModelSEED biochemistry: compounds

Tet-glycine (cpd09567): formula C3H4N5O2, charge -1, mass 143.0; SMILES [NH3+]C(C(=O)[O-])c1nn[n-]n1; InChIKey UVJUMJAIELWIIS-UHFFFAOYSA-M; synonyms 5-Tetrazolyl-glycine; KEGG C13738
(R)-AMAA (cpd09568): formula C6H7N2O4, charge -1, mass 172.0; SMILES Cc1o[n-]c(=O)c1[C@@H]([NH3+])C(=O)[O-]; InChIKey QLHONYJWDRXADD-SCSAIBSYSA-M; synonyms (R)-2-Amino-2-(3-hydroxy-5-methyl-4-isoxazolyl)acetic acid; KEGG C13739
alpha,beta-Methylene ATP (cpd09569): formula C11H15N5O12P3, charge -3, mass 501.0; SMILES Nc1ncnc2c1ncn2[C@@H]1O[C@H](COP(=O)([O-])CP(=O)([O-])OP(=O)([O-])O)[C@@H](O)[C@H]1O; InChIKey CAWZRIXWFRFUQB-IOSLPCCCSA-K; KEGG C13740
AMP-PCP (cpd09570): formula C11H14N5O14P3, charge -4, mass 502.0; SMILES Nc1ncnc2c1ncn2[C@@H]1O[C@H](COP(=O)([O-])OP(=O)([O-])OCOP(=O)([O-])[O-])[C@@H](O)[C@H]1O; InChIKey VEALUEQCXCEZHU-IOSLPCCCSA-J; synonyms adenosine 5'[beta,gamma-methylene]triphosphate; adenylyl methylenediphosphate; adenylyl(beta,gamma-methylene)-diphosphate; beta gamma-methylene-ATP; beta,gamma-Methylene ATP; KEGG C13741; MetaCyc CPD0-1465
ATP-gamma-S (cpd09571): formula C10H12N5O12P3S, charge -4, mass 519.0
ADP-gamma-S (cpd09572): formula C10H12N5O9P2S, charge -3, mass 440.0; SMILES Nc1ncnc2c1ncn2[C@@H]1O[C@H](COP(=O)([O-])OP([O-])([O-])=S)[C@@H](O)[C@H]1O; InChIKey HCIKUKNAJRJFOW-KQYNXXCUSA-K; synonyms Adenosine 5-O-(3-thiodiphophate); KEGG C13743
BzATP (cpd09573): formula C24H21N5O15P3, charge -3, mass 712.0; SMILES Nc1ncnc2c1ncn2[C@@H]1O[C@H](COP(=O)([O-])OP(=O)([O-])OP(=O)([O-])O)[C@@H](OC(=O)c2ccc(C(=O)c3ccccc3)cc2)[C@H]1O; InChIKey AWJJLYZBWRIBCZ-UGTJMOTHSA-K; synonyms 3'-O-(4-Benzoyl)benzoyl ATP; 3'-O-(4-benzoyl)-benzoic-adenosine 5'-triphosphate; Bz2ATP; KEGG C13744; MetaCyc CPD0-1552
PPADS (cpd09574): formula C14H9N3O12PS2, charge -5, mass 507.0; SMILES Cc1nc(/N=N/c2ccc(S(=O)(=O)[O-])cc2S(=O)(=O)[O-])c(COP(=O)([O-])[O-])c(C=O)c1[O-]; InChIKey PNFZSRRRZNXSMF-WUKNDPDISA-I; synonyms Pyridoxalphosphate-6-azophenyl-2',4'-disulfonic acid; KEGG C13745
Reactive blue 2 (cpd09575): formula C29H17ClN7O11S3, charge -3, mass 770.0; SMILES Nc1c(S(=O)(=O)[O-])cc(Nc2ccc(Nc3nc(Cl)nc(Nc4cccc(S(=O)(=O)[O-])c4)n3)c(S(=O)(=O)[O-])c2)c2c1C(=O)c1ccccc1C2=O; InChIKey JQYMGXZJTCOARG-UHFFFAOYSA-K; KEGG C13746
MBED (cpd09577): formula C12H8Br2N2O, charge 0, mass 355.0; SMILES Cn1c2c[nH+]ccc2c2c(Br)c([O-])c(Br)cc21; InChIKey BFWFPORISPXHAR-UHFFFAOYSA-N; synonyms 9-Methyl-7-bromoeudistomin D; KEGG C13748
Sulmazole (cpd09578): formula C14H13N3O2S, charge 0, mass 287.0; SMILES COc1cc(S(C)=O)ccc1-c1nc2cccnc2[nH]1; InChIKey XMFCOYRWYYXZMY-UHFFFAOYSA-N; KEGG C13749
Batrachotoxin (cpd09579): formula C31H43N2O6, charge 1, mass 538.0; SMILES Cc1c[nH]c(C)c1C(=O)O[C@@H](C)C1=CC[C@@]23OCC[NH+](C)C[C@@]12C[C@@H](O)[C@@]12O[C@@]4(O)CC[C@@]1(C)[C@H](CC=C32)C4; InChIKey ISNYUQWBWALXEY-ZPWNUZPWSA-O; KEGG C13750
Benzamil (cpd09580): formula C13H15ClN7O, charge 1, mass 319.0; SMILES Nc1nc(N)c(C(=O)NC(=[NH2+])NCc2ccccc2)nc1Cl; InChIKey KXDROGADUISDGY-UHFFFAOYSA-O; KEGG C13751
Phenamil (cpd09581): formula C12H12ClN7O, charge 0, mass 305.0; SMILES N=C(NC(=O)c1nc(Cl)c(N)nc1N)Nc1ccccc1; InChIKey NIOHELZQFBGCEO-UHFFFAOYSA-N; synonyms Phenylamil; KEGG C13752
CDPC (cpd09582): formula C8H13ClN7O, charge 1, mass 257.0; SMILES CN(C)C(=[NH2+])NC(=O)c1nc(Cl)c(N)nc1N; InChIKey AZRZBCASYOBNKQ-UHFFFAOYSA-O; synonyms 6-Chloro-3,5-diaminopyrazine-3-carboxamide; KEGG C13753
Dicloxacillin sodium (cpd09583): formula C19H17Cl2N3NaO6S, charge -1, mass 468.0; SMILES Cc1onc(-c2c(Cl)cccc2Cl)c1C([O-])=N[C@@H]1C(=O)N2[C@@H]1SC(C)(C)[C@@H]2C(=O)[O-].O.[Na+]; InChIKey SIGZQNJITOWQEF-VICXVTCVSA-L; synonyms Dicloxacillin sodium monohydrate; KEGG C13756
Saxitoxin (cpd09584): formula C10H19N7O4, charge 2, mass 301.0; SMILES NC(=O)OC[C@@H]1[NH+]=C(N)N2CCC(O)(O)[C@@]23[NH+]=C(N)N[C@@H]13; InChIKey RPQXVSUAYFXFJA-HGRQIUPRSA-P; KEGG C13757
BayK8644 (cpd09585): formula C16H14F3N2O4, charge -1, mass 356.0; SMILES COC(=O)C1=C(C)N=C(C)[C-]([N+](=O)[O-])C1c1ccccc1C(F)(F)F; InChIKey BWYGQBLTAYQDDZ-UHFFFAOYSA-N; synonyms Bay-K-8644; KEGG C13758
FPL64176 (cpd09586): formula C22H21NO3, charge 0, mass 347.0; SMILES COC(=O)c1c(C)[nH]c(C)c1C(=O)c1ccccc1Cc1ccccc1; InChIKey MDMWHKZANMNXTF-UHFFFAOYSA-N; synonyms Methyl-2,5-dimethyl-4-(2-(phenylmethyl)benzoyl)-1H-pyrrole-3- carboxylate; Methyl-2,5-dimethyl-4-(2-(phenylmethyl)benzoyl)-1H-pyrrole-3-carboxylate; KEGG C13759
YC 170 (cpd09587): formula C28H26ClN3O3, charge 0, mass 487.0; SMILES CC1=NC(C)=C(C(=O)Nc2ccccc2)C(c2ccccc2Cl)C1C(=O)OCCc1ccccn1; InChIKey OIGQIXOAYPZVOU-UHFFFAOYSA-N; KEGG C13760
CGP 28 392 (cpd09588): formula C18H17F2NO5, charge 0, mass 365.0; SMILES CCOC(=O)C1=C(C)N=C2COC(=O)C2C1c1ccccc1OC(F)F; InChIKey GQQALARJWUQUIS-UHFFFAOYSA-N; synonyms CGP 28-392; KEGG C13761
202-791 (cpd09589): formula C17H18N4O5, charge 0, mass 358.0; SMILES CC1=C(C(=O)OC(C)C)[C@H](c2cccc3nonc23)C([N+](=O)[O-])=C(C)N1; InChIKey LYFZEFDZKPJBJK-AWEZNQCLSA-N; synonyms PN 202-791; KEGG C13762
Devapamil (cpd09590): formula C26H37N2O3, charge 1, mass 425.0; SMILES COc1cccc(CC[NH+](C)CCCC(C#N)(c2ccc(OC)c(OC)c2)C(C)C)c1; InChIKey VMVKIDPOEOLUFS-UHFFFAOYSA-O; KEGG C13763
Gallopamil (cpd09591): formula C28H41N2O5, charge 1, mass 485.0; SMILES COc1ccc(CC[NH+](C)CCCC(C#N)(c2cc(OC)c(OC)c(OC)c2)C(C)C)cc1OC; InChIKey XQLWNAFCTODIRK-UHFFFAOYSA-O; KEGG C13764
Tiapamil (cpd09592): formula C26H38NO8S2, charge 1, mass 555.0; SMILES COc1ccc(CC[NH+](C)CCCC2(c3ccc(OC)c(OC)c3)S(=O)(=O)CCCS2(=O)=O)cc1OC; InChIKey ZROUQTNYPCANTN-UHFFFAOYSA-O; KEGG C13765
Emopamil (cpd09593): formula C23H31N2, charge 1, mass 335.0; SMILES CC(C)C(C#N)(CCC[NH+](C)CCc1ccccc1)c1ccccc1; InChIKey DWAWDSVKAUWFHC-QHCPKHFHSA-O; KEGG C13766; MetaCyc CPD-4543
H37 (cpd09594): formula C15H14O5, charge 0, mass 274.0; SMILES CCOc1c2ccoc2c(OCC)c2oc(=O)ccc12; InChIKey XZJRLHJHYQCJTH-UHFFFAOYSA-N; synonyms 5,8-Diethoxypsoralen; KEGG C13767
Colistin sulfate (cpd09595): formula C104H204N32O46R2S5, charge 0, mass 2793.0; SMILES *CC(C)CCCCC(=O)NC(CC[NH3+])C(=O)NC(C(=O)NC(CC[NH3+])C(=O)NC1CCNC(=O)C(C(C)O)NC(=O)C(CC[NH3+])NC(=O)C(CC[NH3+])NC(=O)C(CC(C)C)NC(=O)C(CC(C)C)NC(=O)C(CC[NH3+])NC1=O)C(C)O.*CC(C)CCCCC(=O)NC(CC[NH3+])C(=O)NC(C(=O)NC(CC[NH3+])C(=O)NC1CCNC(=O)C(C(C)O)NC(=O)C(CC[NH3+])NC(=O)C(CC[NH3+])NC(=O)C(CC(C)C)NC(=O)C(CC(C)C)NC(=O)C(CC[NH3+])NC1=O)C(C)O.O=S(=O)([O-])[O-].O=S(=O)([O-])[O-].O=S(=O)([O-])[O-].O=S(=O)([O-])[O-].O=S(=O)([O-])[O-]; KEGG C13768
Bufuralol (cpd09596): formula C16H24NO2, charge 1, mass 262.0; SMILES CCc1cccc2cc(C(O)C[NH2+]C(C)(C)C)oc12; InChIKey SSEBTPPFLLCUMN-UHFFFAOYSA-O; KEGG C13769
S9947 (cpd09597): formula C29H27N3O3, charge 0, mass 465.0; SMILES O=C(NCc1ccccc1-c1ccccc1C(=O)NCCc1ccccn1)OCc1ccccc1; InChIKey FLOLVFLAXFXKBU-UHFFFAOYSA-N; synonyms 2'-(Benzyloxycarbonylaminomethyl)biphenyl-2-carboxylic acid 2-(2-pyridyl)ethylamide; KEGG C13771
Clofilium (cpd09598): formula C21H37ClN, charge 1, mass 338.0; SMILES CCCCCCC[N+](CC)(CC)CCCCc1ccc(Cl)cc1; InChIKey WPSYTTKBGAZSCX-UHFFFAOYSA-N; KEGG C13772
D-NONOate (cpd09599): formula C4H11N3O2, charge 0, mass 133.0; SMILES CCN(CC)N(O)N=O; InChIKey GYEBVHSGJPHJRP-UHFFFAOYSA-N; synonyms 1,1-Diethyl-2-hydroxy-2-nitrosohydrazine; KEGG C13773
E-4031 (cpd09600): formula C21H28N3O3S, charge 1, mass 402.0; SMILES Cc1cccc(CC[NH+]2CCC(C(=O)c3ccc(NS(C)(=O)=O)cc3)CC2)n1; InChIKey SRUISGSHWFJION-UHFFFAOYSA-O; KEGG C13776
Azimilide (cpd09601): formula C23H29ClN5O3, charge 1, mass 457.0; SMILES CN1CC[NH+](CCCCn2c(O)cn(/N=C/c3ccc(-c4ccc(Cl)cc4)o3)c2=O)CC1; InChIKey AFGPVGJVUMWQDE-PCLIKHOPSA-O; KEGG C13777
HMR1556 (cpd09602): formula C15H20N2O4S, charge 0, mass 324.0; SMILES CCS(=O)(=O)N(C)C1c2cc(C#N)ccc2OC(C)(C)C1O; InChIKey HVSJHHXUORMCGK-UHFFFAOYSA-N; KEGG C13778
XE991 (cpd09603): formula C26H20N2O, charge 0, mass 376.0; SMILES O=C1c2ccccc2C(Cc2ccncc2)(Cc2ccncc2)c2ccccc21; InChIKey KHJFBUUFMUBONL-UHFFFAOYSA-N; KEGG C13779
Linopirdine (cpd09604): formula C26H21N3O, charge 0, mass 391.0; SMILES O=C1N(c2ccccc2)c2ccccc2C1(Cc1ccncc1)Cc1ccncc1; InChIKey YEJCDKJIEMIWRQ-UHFFFAOYSA-N; KEGG C13780
UCL 1684 (cpd09606): formula C34H28N4, charge 0, mass 494.0; SMILES C1=CN2Cc3cccc(c3)CN3C=C/C(=N\Cc4ccc(cc4)CN=C1c1ccccc12)c1ccccc13; InChIKey HZWVJPDDZQOYGA-QUTRQNJUSA-N; synonyms 6,10-Diaza-3(1,3)8,(1,4)-dibenzena-1,5(1,4)- diquinolinacyclodecaphane; 6,10-Diaza-3(1,3)8,(1,4)-dibenzena-1,5(1,4)-diquinolinacyclodecaphane; KEGG C13783
TRAM-34 (cpd09607): formula C22H17ClN2, charge 0, mass 344.0; SMILES Clc1ccccc1C(c1ccccc1)(c1ccccc1)n1cccn1; InChIKey KBFUQFVFYYBHBT-UHFFFAOYSA-N; synonyms 1-[(2-Chlorophenyl)diphenylmethyl]-1H-pyrazole; KEGG C13784
TRAM-3 (cpd09608): formula C19H15ClO, charge 0, mass 294.0; SMILES OC(c1ccccc1)(c1ccccc1)c1ccccc1Cl; InChIKey KTVAHLGKTSPDOG-UHFFFAOYSA-N; synonyms (2-Chlorophenyl)diphenylmethanol; KEGG C13785
Cetiedil (cpd09609): formula C20H32NO2S, charge 1, mass 349.0; SMILES O=C(OCC[NH+]1CCCCCC1)C(c1ccsc1)C1CCCCC1; InChIKey MMNICIJVQJJHHF-UHFFFAOYSA-O; KEGG C13786
17-Methyl-6Z-octadecenoate (cpd09610): formula C19H35O2, charge -1, mass 295.0; SMILES CC(C)CCCCCCCCC/C=C\CCCCC(=O)[O-]; InChIKey QWCJNFBLSZGETP-CLFYSBASSA-M; synonyms 17-Methyl-6Z-octadecenoic acid; KEGG C13787
UCL 1608 (cpd09611): formula C30H32N, charge 1, mass 405.0; SMILES C(#CCC1(Cc2ccccc2)c2ccccc2-c2ccccc21)C[NH+]1CCCCCC1; InChIKey ZKLIBSYZMKSRJE-UHFFFAOYSA-O; KEGG C13788
6R,7S-Epoxy-octadecanoate (cpd09613): formula C18H33O3, charge -1, mass 297.0; SMILES CCCCCCCCCCC[C@@H]1O[C@@H]1CCCCC(=O)[O-]; InChIKey PVMIAUUBHIBDJY-DLBZAZTESA-M; synonyms (6R,7S)-6,7-Epoxyoctadecanoic acid; 6R,7S-Epoxy-octadecanoic acid; KEGG C13791
2-Methoxy-5Z-hexadecenoate (cpd09614): formula C17H31O3, charge -1, mass 283.0; SMILES CCCCCCCCCC/C=C\CCC(OC)C(=O)[O-]; InChIKey IZQFBIOUXQEERU-SEYXRHQNSA-M; synonyms (5Z)-2-Methoxyhexadecenoic acid; 2-Methoxy-5Z-hexadecenoic acid; KEGG C13792
3-Bromo-2Z-heptenoate (cpd09615): formula C7H10BrO2, charge -1, mass 206.0; SMILES CCCC/C(Br)=C/C(=O)[O-]; InChIKey ZWQSWMXYEPWSRT-WAYWQWQTSA-M; synonyms (2Z)-3-Bromoheptenoic acid; 3-Bromo-2Z-heptenoic acid; KEGG C13793
Pitrazepin (cpd09616): formula C19H20N5, charge 1, mass 317.0; SMILES c1ccc2c(c1)Cc1ccccc1-n1c-2nnc1N1CC[NH2+]CC1; InChIKey GXFWOMYQHNODFA-UHFFFAOYSA-O; KEGG C13794
2S-Amino-tridecanoate (cpd09617): formula C13H27NO2, charge 0, mass 229.0; SMILES CCCCCCCCCCC[C@H]([NH3+])C(=O)[O-]; InChIKey JZXHUPALAOUFMA-LBPRGKRZSA-N; synonyms (S)-2-Aminotridecanoic acid; 2S-Amino-tridecanoic acid; KEGG C13795
SR95531 (cpd09618): formula C15H17N3O3, charge 0, mass 286.0; SMILES COc1ccc(-c2ccc(=[NH2+])n(CCCC(=O)[O-])n2)cc1; InChIKey ACVGNKYJVGNLIL-UHFFFAOYSA-N; KEGG C13796
RU 5135 (cpd09619): formula C18H29N2O2, charge 1, mass 305.0; SMILES C[C@]12CC[C@H](O)C[C@H]1CC[C@@H]1[C@@H]2C(=O)C[C@]2(C)[NH+]=C(N)C[C@@H]12; InChIKey LLAKESJIQFAQJA-PLCDLCHKSA-O; KEGG C13797
8-(5-Hexyl-furan-2-yl)-octanoate (cpd09620): formula C18H29O3, charge -1, mass 293.0; SMILES CCCCCCc1ccc(CCCCCCCC(=O)[O-])o1; InChIKey SZNVIDWMWMWUCY-UHFFFAOYSA-M; synonyms 8-(5-Hexyl-furan-2-yl)-octanoic acid; KEGG C13798
(+)-Hydrastine (cpd09621): formula C21H22NO6, charge 1, mass 383.0; SMILES COc1ccc2c(c1OC)C(=O)O[C@H]2[C@@H]1c2cc3c(cc2CC[NH+]1C)OCO3; InChIKey JZUTXVTYJDCMDU-RBUKOAKNSA-O; synonyms (+)-beta-Hydrastine; KEGG C13799
10-Nitro-9Z,12Z-octadecadienoate (cpd09622): formula C18H30NO4, charge -1, mass 324.0; SMILES CCCCC/C=C\C/C(=C\CCCCCCCC(=O)[O-])[N+](=O)[O-]; InChIKey LELVHAQTWXTCLY-XYWKCAQWSA-M; synonyms (9E,12Z)-10-Nitrooctadeca-9,12-dienoic acid; (9Z,12Z)-10-Nitrooctadeca-9,12-dienoic acid; 10-Nitro-9Z,12Z-octadecadienoic acid; 10-Nitrolinoleic acid; 10-nitro-9-cis,12-cis-octadecadienoate; 10-nitro-9-cis,12-cis-octadecadienoic acid; KEGG C13800